A biochemical reaction

[Equation]
L-Alanine + NAD+ + H2O <=> Pyruvate + Ammonia + NADH + H+

[Compounds]
* H2O (C00001, H2O)
* NAD+ (C00003, C21H28N7O14P2)
* NADH (C00004, C21H29N7O14P2)
* Ammonia (C00014, NH3)
* Pyruvate (C00022, C3H4O3)
* L-Alanine (C00041, C3H7NO2)
* H+ (C00080, H)

[Substrate-product pairs]
* NAD+ / NADH (RC00001)
* Pyruvate / L-Alanine (RC00008)

[Pathways]
* Alanine, aspartate and glutamate metabolism (map00250)
* Taurine and hypotaurine metabolism (map00430)
* Metabolic pathways (map01100)

This reaction is L-alanine:NAD+ oxidoreductase (deaminating).
KEGG reaction R00396

[Enzymes]
* alanine dehydrogenase (EC 1.4.1.1)

[Orthologs]
* alanine dehydrogenase (ald, K00259)
* alanine dehydrogenase (ala, K19244)

[Cross-references]
* RHEA: 18408
